CEACAM3: innate immunity interactions
Curated in InnateDB. Organism: Homo sapiens.

- CEACAM3 interacts with S100A8 (physical association). coimmunoprecipitation, granulocyte monocyte progenitor cell, peripheral blood cell, PMID 11708798
- CEACAM3 interacts with S100A9 (physical association). coimmunoprecipitation, granulocyte monocyte progenitor cell, peripheral blood cell, PMID 11708798
- CEACAM3 interacts with SYK (physical association). anti bait coimmunoprecipitation, neutrophil, PMID 17506820; anti bait coimmunoprecipitation, promyelocytic leukemia cell line, PMID 27038042